MNXR203554: reaction in the MetaNetX namespace

Reaction: H(+) (MNXM1) + (R)-5-phosphomevalonate (MNXM738283) + phosphate (MNXM9) = (R)-5-diphosphomevalonate (MNXM733934) + H2O (WATER)
Mass and charge balanced.

The same reaction in each source database:
- Rhea 82355: (R)-5-diphosphomevalonate + H2O = (R)-5-phosphomevalonate + phosphate + H(+)
